Regulon: NikR regulon
Species: Chlorobium phaeobacteroides BS1
Database: RegPrecise 3
Biological process: Nickel homeostasis
Effector: Nickel ion, (Ni2+)
Regulator family: NikR
Regulator locus tag: Cphamn1_1135
Regulog: NikR - Chlorobiales
Regulator type: Transcription factor
Regulation mode: repressor
Size: 6 genes in 1 operons
Method: comparative genomics reconstruction; positions are relative to the first gene's start codon

Regulated operons:
Operon nikR-nikK-nikM-nikN-nikQ-nikO
  Site: GTAGCAC-(13)-GTGCTAC at -93 (score 8)
  nikR (Cphamn1_1135): Nickel responsive regulator NikR, CopG family
  nikK (Cphamn1_1134): Additional periplasmic component NikK of nickel ECF transporter
  nikM (Cphamn1_1133): Substrate-specific component NikM of nickel ECF transporter
  nikN (Cphamn1_1132): Additional substrate-specific component NikN of nickel ECF transporter
  nikQ (Cphamn1_1131): Transmembrane component NikQ of energizing module of nickel ECF transporter
  nikO (Cphamn1_1130): ATPase component NikO of energizing module of nickel ECF transporter
